MNXR180519: Nucleoside Diphosphate Kinase

Reaction: CTP (MNXM1103718) + ADP (MNXM40333) = ATP (MNXM3) + Mitocondrial Cytidine Diphosphate (MNXM531954)
Not balanced or not checked.
Compounds:
- CTP (MNXM1103718; chebi:37563), C9H12N3O14P3, charge -4, SMILES NC1=NC(=O)N([C@@H]2O[C@H](COP(=O)([O-])OP(=O)([O-])OP(=O)([O-])[O-])[C@@H](O)[C@H]2O)C=C1
- ADP (MNXM40333; chebi:456216), C10H12N5O10P2, charge -3, SMILES NC1=NC=NC2=C1N=CN2[C@@H]1O[C@H](COP(=O)([O-])OP(=O)([O-])[O-])[C@@H](O)[C@H]1O
- ATP (MNXM3; chebi:30616), C10H12N5O13P3, charge -4, SMILES NC1=NC=NC2=C1N=CN2[C@@H]1O[C@H](COP(=O)([O-])OP(=O)([O-])OP(=O)([O-])[O-])[C@@H](O)[C@H]1O
- Mitocondrial Cytidine Diphosphate (MNXM531954; seedM:cpd29975)
EC numbers: 2.7.4.6 (nucleoside-diphosphate kinase)

The same reaction in each source database:
- ModelSEED rxn34036 (Nucleoside Diphosphate Kinase; JM_Cre_452): ATP + Mitocondrial Cytidine Diphosphate = ADP + CTP
